Pyruvate metabolism in Escherichia coli DH1
Subsystem of iEcDH1_1363, a genome-scale metabolic model of Escherichia coli DH1. It holds 12 reactions and 40 genes.
The model file names no subsystems; reactions are grouped by the subsystem or pathway that their identifiers have in BiGG, VMH, KEGG or MetaCyc, so a group may be only a fragment of its pathway.

1. Acetate kinase, EC 2.7.2.15, 2.7.2.1
   Acetate + ATP <=> Acetyl phosphate + ADP  (cytosol)
   Genes: EcDH1_0588 or EcDH1_1360 or EcDH1_1792

2. Phosphotransacetylase, EC 2.3.1.8
   Acetyl-CoA + Phosphate <=> Acetyl phosphate + CoA  (cytosol)
   Genes: EcDH1_1359 or EcDH1_1212

3. Acetyl-CoA synthetase, EC 6.2.1.1
   Acetate + ATP + CoA => Acetyl-CoA + AMP + Diphosphate  (cytosol)
   Genes: EcDH1_3923

4. Acetaldehyde dehydrogenase (acetylating), EC 1.2.1.10
   Acetaldehyde + CoA + NAD+ <=> Acetyl-CoA + H+ + NADH  (cytosol)
   Genes: EcDH1_3255 or EcDH1_2409

5. Pyruvate synthase
   CoA + 2 Flavodoxin semi oxidized + Pyruvate <=> Acetyl-CoA + CO2 + 2 Flavodoxin reduced + H+  (cytosol)
   Genes: (EcDH1_2953 and EcDH1_2268) or (EcDH1_0797 and EcDH1_2268)

6. Alcohol dehydrogenase (ethanol), EC 1.1.1.71, 1.1.1.1
   Ethanol + NAD+ <=> Acetaldehyde + H+ + NADH  (cytosol)
   Genes: EcDH1_2169 or EcDH1_2409 or EcDH1_3250

7. D-lactate dehydrogenase, EC 1.1.1.28
   D-Lactate + NAD+ <=> H+ + NADH + Pyruvate  (cytosol)
   Genes: EcDH1_1524 or EcDH1_2265

8. Pyruvate formate lyase, EC 2.3.1.54
   CoA + Pyruvate => Acetyl-CoA + Formate  (cytosol)
   Genes: (EcDH1_2741 and EcDH1_2740) or (EcDH1_2741 and EcDH1_0589) or (EcDH1_4035 and EcDH1_4034) or ((EcDH1_2741 and EcDH1_2740) and EcDH1_1089)

9. Formate-hydrogen lyase
   Formate + H+ => CO2 + Hydrogen  (cytosol)
   Genes: (EcDH1_3913 and (EcDH1_1188 and EcDH1_1187 and EcDH1_1186 and EcDH1_1185 and EcDH1_1184 and EcDH1_1183 and EcDH1_1182 and EcDH1_1181 and EcDH1_1180 and EcDH1_1179)) or (EcDH1_3913 and (EcDH1_0970 and EcDH1_0969 and EcDH1_0968 and EcDH1_0967 and EcDH1_0966 and EcDH1_0965)) Closed in the default model.

10. Pyruvate flavodoxin oxidoreductase, EC 1.2.7.-, 1.2.7.1
   CoA + Flavodoxin (oxidized) - obsolete + H+ + Pyruvate => Acetyl-CoA + CO2 + Flavodoxin (reduced) - obsolete  (cytosol)
   Genes: (EcDH1_2953 and EcDH1_2268) or (EcDH1_0797 and EcDH1_2268)

11. (S)-Malate:(acceptor) oxidoreductase, EC 1.1.5.4
   FAD + L-Malate => FADH2 + Oxaloacetate  (cytosol)
   Genes: EcDH1_1448

12. Oxaloacetate decarboxylase, EC 4.1.1.3, 1.1.1.38, 1.1.1.40
   H+ + Oxaloacetate => CO2 + Pyruvate  (cytosol)
   Genes: EcDH1_1791

Genes: EcDH1_3255, EcDH1_2409, EcDH1_0588, EcDH1_1360, EcDH1_1792, EcDH1_3923, EcDH1_2169, EcDH1_3250, EcDH1_3913, EcDH1_1188, EcDH1_1187, EcDH1_1186, EcDH1_1185, EcDH1_1184, EcDH1_1183, EcDH1_1182, EcDH1_1181, EcDH1_1180, EcDH1_1179, EcDH1_0970, EcDH1_0969, EcDH1_0968, EcDH1_0967, EcDH1_0966, EcDH1_0965, EcDH1_1524, EcDH1_2265, EcDH1_1791, EcDH1_2741, EcDH1_2740, EcDH1_0589, EcDH1_4035, EcDH1_4034, EcDH1_1089, EcDH1_2953, EcDH1_2268, EcDH1_0797, EcDH1_1359, EcDH1_1212, EcDH1_1448